Organism: Synechococcus sp. (strain CC9605)

Sub-pathway: malonyl-CoA from acetyl-CoA
Step 1 of 1: Acetyl-coenzyme A carboxylase carboxyl transferase subunit alpha, gene accA (Syncc9605_0730), UniProt Q3ALN0, EC 2.1.3.15
  N(6)-carboxybiotinyl-L-lysyl-[protein] + acetyl-CoA = N(6)-biotinyl-L-lysyl-[protein] + malonyl-CoA [RHEA:54728]
  Location: Cytoplasm
  Function: Component of the acetyl coenzyme A carboxylase (ACC) complex. First, biotin carboxylase catalyzes the carboxylation of biotin on its carrier protein (BCCP) and then the CO(2) group is transferred by the carboxyltransferase to acetyl-CoA to form malonyl-CoA.
  Evidence for the pathway: by sequence model
Step 1 of 1: Acetyl-coenzyme A carboxylase carboxyl transferase subunit beta, gene accD (Syncc9605_1860), UniProt Q3AIH7, EC 2.1.3.15
  N(6)-carboxybiotinyl-L-lysyl-[protein] + acetyl-CoA = N(6)-biotinyl-L-lysyl-[protein] + malonyl-CoA [RHEA:54728]
  Cofactors: Zn(2+)
  Location: Cytoplasm
  Evidence for the pathway: by sequence model

Pathway: malonyl-CoA biosynthesis (lipid metabolism) in Synechococcus sp. (strain CC9605).
